Candidate Mus musculus genes, from OCR of the figure and alias matching: pma, Mmp13, Mmp9

Caption: Model for regulation of MMP-9, MMP-13 and EMMPRIN by curcumin. PMA induced EMMPRIN, MMP-9 and MMP13 expression by macrophages through AMPK and PKC pathway.Curcumin attenuates expression of MMP-9, MMP-13 and EMMPRIN by inhibiting the activation of AMPK and PKC pathway.
Paper: Curcumin inhibits EMMPRIN and MMP-9 expression through AMPK-MAPK and PKC signaling in PMA induced macrophages. Jiatian Cao, et al. J Transl Med. 2014;12:266. PMC4205290, Figure 6
Pathway figure: Regulation of MMP-9, MMP-13 and EMMPRIN by curcumin
